Caption: Effect of various immunomodulatory drugs on the immune system. Rapamycin inhibits T and B cell activation through the mTOR pathway. Rituximab blocks CD20, killing CD20 expressing B cells. Methotrexate inhibits DNA synthesis and kills rapidly dividing cells. Bortezomib inhibits proteasomes, promoting apoptosis in rapidly dividing cells.
Paper: Immunogenicity of Protein Pharmaceuticals. Robert Dingman, et al. J Pharm Sci. ;108(5):1637-1654. PMC6720129, F4
Pathway figure: Effect of various immunomodulatory drugs on the immune system
